Lcp2: innate immunity interactions
Curated in InnateDB. Organism: Mus musculus.

Cd6 interacts with Lcp2 (physical association). coimmunoprecipitation, CD4-positive, alpha-beta T cell, spleen, PMID 24584089
Complex of 3 interactors (physical association). anti bait coimmunoprecipitation, B cell, B-lymphoma cell line, PMID 15668918
Lcp2 interacts with Cd22 (physical association). anti bait coimmunoprecipitation, B cell, B-lymphoma cell line, PMID 15668918; anti tag coimmunoprecipitation, B cell, B-lymphoma cell line, PMID 15668918
Lcp2 interacts with Grap2 (physical association). anti tag coimmunoprecipitation, B cell, B-lymphoma cell line, PMID 15668918
Lcp2 interacts with Nck1 (physical association). anti bait coimmunoprecipitation, B cell, B-lymphoma cell line, PMID 15668918
Phosphorylation of Lcp2 by Ptpn6 (dephosphorylation reaction; Ptpn6 as enzyme, Lcp2 as enzyme target). phosphatase assay, PMID 15668918
Was interacts with Lcp2 (physical association). anti bait coimmunoprecipitation, macrophage, ascites, PMID 11739662